Reactions and enzymes of one metabolic pathway
1. (S)-3-hydroxyacyl-CoA + NAD+ = 3-oxoacyl-CoA + NADH + H+
   enzyme: long-chain-3-hydroxyacyl-CoA dehydrogenase (EC 1.1.1.211) [Homo sapiens HADHA; Mus musculus Hadha]; 3-hydroxyacyl-CoA dehydrogenase (EC 1.1.1.35) [Homo sapiens EHHADH, HSD17B10, HADH; Mus musculus Ehhadh, Hsd17b10, Hadh; Escherichia coli K-12 fadB, fadJ; Arabidopsis thaliana AIM1, MFP2; Bacillus subtilis subsp. subtilis str. 168 fadN]; acetoacetyl-CoA reductase (EC 1.1.1.36);  (EC 1.1.1.M19)
   note: general reaction   the enzyme ec 1.1.1.35 has broad specificity to acyl chain-length, while ec 1.1.1.211 is long-chain specific; natural substrates, generic
   ids: KEGG R01778; MetaCyc OHACYL-COA-DEHYDROG-RXN,RXN66-485; BRENDA BR29255,BS370795,BS394813
2. (3S)-3-hydroxyacyl-CoA = trans-2(or 3)-enoyl-CoA + H2O
   enzyme: enoyl-CoA hydratase 2 (EC 4.2.1.119) [Homo sapiens HSD17B4; Mus musculus Hsd17b4; Saccharomyces cerevisiae S288C FOX2; Arabidopsis thaliana ECH2]; very-long-chain (3R)-3-hydroxyacyl-CoA dehydratase (EC 4.2.1.134) [Homo sapiens HACD1, HACD2, HACD3, HACD4; Mus musculus Hacd1, Hacd2, Hacd3, Hacd4; Saccharomyces cerevisiae S288C PHS1; Arabidopsis thaliana PAS2]; enoyl-CoA hydratase (EC 4.2.1.17) [Homo sapiens HADHA, ECHS1, EHHADH; Mus musculus Hadha, Echs1, Ehhadh; Escherichia coli K-12 fadB, fadJ, paaF; Arabidopsis thaliana AIM1, ECHIA, At4g16800, MFP2; Bacillus subtilis subsp. subtilis str. 168 fadB]; medium-chain-enoyl-CoA hydratase (EC 4.2.1.74); no enzyme assigned
   note: natural substrates, generic
   ids: KEGG R02685; MetaCyc ENOYL-COA-HYDRAT-RXN,RXN-19190,RXN-7699; BRENDA BR3387,BR48986,BS406348,BS419277
3. a (3Z)-alk-3-enoyl-CoA = a (2E)-alk-2-enoyl-CoA
   enzyme: DELTA3-DELTA2-enoyl-CoA isomerase (EC 5.3.3.8) [Homo sapiens ECHS1, EHHADH, ECI1, ECI2; Mus musculus Echs1, Ehhadh, Eci1, Eci2, Eci3; Saccharomyces cerevisiae S288C ECI1; Escherichia coli K-12 fadB; Arabidopsis thaliana AIM1, ECI1, ECI2, ECI3, MFP2]
   note: natural substrates
   ids: MetaCyc ENOYL-COA-DELTA-ISOM-RXN; BRENDA BR6
4. 2,3,4-saturated fatty acyl CoA + oxidized electron-transfer flavoprotein + H+ = (2E)-2-enoyl-CoA + reduced electron-transfer flavoprotein
   enzyme:  (EC 1.3.8)
   note: This is a generic reaction that describes the enzymes that catalyse the first step in fatty acids β-oxidation. The enzyme catalyses the oxidation of saturated acyl-CoA thioesters to give a trans 2,3-unsaturated product by removal of the two pro-R-hydrogen atoms.  Several types of such enzymes have been classified based on their preference for the substrate's length. They include |FRAME: EC-1.3.8.1|, |FRAME: EC-1.3.8.7|, |FRAME: EC-1.3.8.8|, and |FRAME: EC-1.3.8.9|.; natural substrates, generic, protein
   ids: MetaCyc ACYLCOADEHYDROG-RXN
5. 2,3,4-saturated fatty acid + coenzyme A + ATP = 2,3,4-saturated fatty acyl CoA + diphosphate + AMP
   enzyme:  (EC 6.2.1)
   note: natural substrates, generic
   ids: MetaCyc ACYLCOASYN-RXN
6. 2,3,4-saturated fatty acyl CoA + acetyl-CoA = 2,3,4-saturated 3-oxoacyl-CoA + coenzyme A
   enzyme: acetyl-CoA C-acyltransferase (EC 2.3.1.16) [Homo sapiens HADHB, SCP2, ACAA1, ACAA2; Mus musculus Hadhb, Scp2, Acaa1a, Acaa1b, Acaa2; Saccharomyces cerevisiae S288C POT1; Escherichia coli K-12 fadA, fadI; Arabidopsis thaliana KAT1, PED1, KAT5; Bacillus subtilis subsp. subtilis str. 168 fadA]
   note: natural substrates, generic
   ids: MetaCyc KETOACYLCOATHIOL-RXN
7. 2,3,4-saturated (3R)-3-hydroxyacyl-CoA = 2,3,4-saturated (3S)-3-hydroxyacyl-CoA
   enzyme: 3-hydroxybutyryl-CoA epimerase (EC 5.1.2.3) [Escherichia coli K-12 fadB, fadJ; Arabidopsis thaliana AIM1, MFP2]
   note: natural substrates, generic
   ids: MetaCyc OHBUTYRYL-COA-EPIM-RXN
Gene names in square brackets are Swiss-Prot proteins with that EC number.

Pathway: fatty acid beta-oxidation I (generic) (MetaCyc pathway; reactions matched in BKMS-react)